Chd1p in resection of DSBs
Organism: Saccharomyces cerevisiae S288C
Type: Gene Ontology causal activity model
Gene products: CHD1

Activities:
1. ATP-dependent chromatin remodeler activity, enabled by CHD1 [direct assay: PMID 10811623]
   occurs in: site of double-strand break [PMID 34520455]
   part of: chromatin remodeling (part of DNA double-strand break processing (part of double-strand break repair via homologous recombination)) [PMID 10811623]